PLCB3 (phospholipase C, beta 3 (phosphatidylinositol-specific))
Signalling relations curated in SPIKE. Organism: Homo sapiens.

- Member of: PLC-beta (family)
- Interacts with: PARD3 (IP) [PMID 15782111]; NHERF1 [PMID 11285285]; PARD6A (IP) [PMID 15782111]; EZR [PMID 11285285]